# Spsb1 (splA/ryanodine receptor domain and SOCS box containing 1)

Organism: Mus musculus
Source: UbiBrowser, known E3 ligase substrates

E3 family: SOCS_VHL_BC-box

Substrates (1):
- Cdkn1a (cyclin dependent kinase inhibitor 1A): Notably, mechanistic investigations revealed that SPSB1 accelerated p21 destabilization by directly interacting with p21 and promoting its ubiquitin-mediated proteasomal degradation; PMID 30712944
